superpathway of unsaturated fatty acids biosynthesis (E. coli)

Source: MetaCyc pathway diagram

Identifier: PWY-6284

Processes:
1. a (3R)-3-hydroxydecanoyl-[acp] => a (2E)-dec-2-enoyl-[acp] + H2O
   catalysed by: fatty acid synthase; FabZ; FabA; 3-hydroxyacyl-[acp] dehydrase; fatty acid synthase, β subunit; Fas; FabN
2. a (2E)-dec-2-enoyl-[acp] <=> a (3Z)-dec-3-enoyl-[acp]
   catalysed by: FabM; FabX; FabA; FabN
3. H+ + a malonyl-[acp] + a (3Z)-dec-3-enoyl-[acp] => a (5Z)-3-oxododec-5-enoyl-[acp] + CO2 + acyl-carrier protein
   catalysed by: KASI; FabO; FabF
4. a (5Z)-3-oxododec-5-enoyl-[acp] + NADPH + H+ => NADP+ + a (3R,5Z)-3-hydroxydodec-5-enoyl-[acp]
5. a (3R,5Z)-3-hydroxydodec-5-enoyl-[acp] => a (3E,5Z)-dodeca-3,5-dienoyl-[acp] + H2O
   catalysed by: FabZ
6. a (3E,5Z)-dodeca-3,5-dienoyl-[acp] + NADH + H+ => NAD+ + a (5Z)-dodec-5-enoyl-[acp]
7. a malonyl-[acp] + H+ + a (5Z)-dodec-5-enoyl-[acp] => CO2 + acyl-carrier protein + a (7Z)-3-oxotetradec-7-enoyl-[acp]
   catalysed by: KASI
8. NADPH + H+ + a (7Z)-3-oxotetradec-7-enoyl-[acp] => a (3R,7Z)-3-hydroxytetradec-7-enoyl-[acp] + NADP+
9. a (3R,7Z)-3-hydroxytetradec-7-enoyl-[acp] => a (2E,7Z)-tetradeca-2,7-dienoyl-[acp] + H2O
   catalysed by: FabZ
10. NADH + a (2E,7Z)-tetradeca-2,7-dienoyl-[acp] + H+ => NAD+ + a (7Z)-tetradec-7-enoyl-[acp]
11. H+ + a (7Z)-tetradec-7-enoyl-[acp] + a malonyl-[acp] => CO2 + a (9Z)-3-oxohexadec-9-enoyl-[acp] + acyl-carrier protein
   catalysed by: KASI
12. H+ + NADPH + a (9Z)-3-oxohexadec-9-enoyl-[acp] => a (3R,9Z)-3-hydroxyhexadec-9-enoyl-[acp] + NADP+
13. a (3R,9Z)-3-hydroxyhexadec-9-enoyl-[acp] => H2O + a (2E,9Z)-hexadeca-2,9-dienoyl-[acp]
   catalysed by: FabZ
14. NADH + a (2E,9Z)-hexadeca-2,9-dienoyl-[acp] + H+ => a palmitoleoyl-[acp] + NAD+
15. a malonyl-[acp] + a palmitoleoyl-[acp] + H+ => an (11Z)-3-oxooctadec-11-enoyl-[acp] + CO2 + acyl-carrier protein
   catalysed by: KASII
16. H+ + an (11Z)-3-oxooctadec-11-enoyl-[acp] + NADPH => a (3R,11Z)-3-hydroxyoctadec-11-enoyl-[acp] + NADP+
17. a (3R,11Z)-3-hydroxyoctadec-11-enoyl-[acp] => H2O + a (2E,11Z)-octadeca-2,11-dienoyl-[acp]
   catalysed by: FabZ
18. a (2E,11Z)-octadeca-2,11-dienoyl-[acp] + NADH + H+ => a cis-vaccenoyl-[acp] + NAD+
   catalysed by: FabI
19. a palmitoleoyl-[acp] + H2O => H+ + palmitoleate + acyl-carrier protein
   catalysed by: acyl-[acp] thioesterase [plastid]; TesA
20. H2O [outer membrane-bounded periplasmic space] + a cis-vaccenoyl-[acp] [outer membrane-bounded periplasmic space] => H+ [outer membrane-bounded periplasmic space] + cis-vaccenate [outer membrane-bounded periplasmic space] + acyl-carrier protein [outer membrane-bounded periplasmic space]
   catalysed by: TesA
